L-histidine degradation V (MetaCyc pathway)

3 reactions in ModelSEED biochemistry, ordered through shared intermediates.

1. NADH + 2 H+ + Imidazole pyruvate <=> NAD + Imidazole lactate
  R04876, rxn03330; EC 1.1.1.111
2. Pyruvate + L-Histidine <=> L-Alanine + Imidazole pyruvate
  RXN-7571.c, rxn24313; EC 2.6.1.58; dG'0 -0.5 +/- 0.4 kcal/mol (eQuilibrator)
3. L-Alanine => Pyruvate + L-Histidine
  unnamed reaction, rxn45106; EC 2.6.1.58

Classes: L-histidine Degradation; Proteinogenic Amino Acid Degradation; Amino Acid Degradation; Degradation/Utilization/Assimilation